Pathway figure: Proposed biosynthesis pathway for the BE-18257s and the pentaminomycins
Paper: Pentaminomycins C–E: Cyclic Pentapeptides as Autophagy Inducers from a Mealworm Beetle Gut Bacterium. Sunghoon Hwang, et al. Microorganisms. 2020 Sep;8(9):1390. PMC7565604, F3

Caption: Proposed biosynthesis pathway for the BE-18257s and the pentaminomycins. (A) Genetic organization of putative biosynthetic gene cluster of the pentaminomycins. (B) Putative biosynthetic pathway for the pentaminomycins and the BE-18257s with the nonribosomal peptide synthetase (NRPS) modular organization. C, condensation domain; A, adenylation domain; PCP, peptidyl carrier protein; E, epimerase domain.
